Relations between molecules in a Homo sapiens pathway from PathBank.
These relations were computed from reaction records, so a cited paper may support only one of the underlying steps.

- ABAT catalyses a step that precedes the step catalysed by ALDH4A1 [PMID 454616, 2088925, 7721088, 10407778, 15304357, 15663181]; EARS2 [PMID 2925663, 7721088, 7851425, 8155713, 8269919, 8786138 and 4 more]; GAD1 [PMID 7851425, 10673368, 11238307]; GCLC, GCLM [PMID 7851425, 9675072, 11238307, 16608839]; GLUD1, PPAT; GOT2 [PMID 754189, 1973834, 3346220, 4052435, 6930651, 7721088 and 9 more]; GPT2 [PMID 7851425, 11238307, 11863375]; GPT [PMID 1931970, 7851425, 11238307].
- ALDH4A1 catalyses a step that precedes the step catalysed by ABAT [PMID 454616, 2088925, 3944130, 7721088, 8621661, 9700195 and 4 more]; CPS1, GLS2, GLUD1; GOT2 [PMID 454616, 500817, 754189, 1973834, 2088925, 3346220 and 15 more]; GPT2 [PMID 3944130, 8621661, 11863375, 22516612]; GPT [PMID 1931970, 3944130, 8621661, 22516612].
- CAD catalyses a step that precedes the step catalysed by ABAT [PMID 19472]; GAD1 [PMID 19472, 1924293, 2565865, 4684686, 8088791, 8619816 and 4 more]; GCLC, GCLM [PMID 19472, 4684686, 7826375, 8619816, 9675072, 10515893 and 3 more]; GOT2, PPAT; GPT2 [PMID 19472, 6469715, 10347152, 11863375]; GPT [PMID 19472, 1931970, 4684686, 6469715, 8619816, 9119391 and 2 more].
- GAD1 catalyses a step that precedes the step catalysed by ABAT [PMID 7851425, 10673368].
- Each of GCLC, GCLM catalyses a step that precedes the step catalysed by GSS [PMID 447639, 7646467, 7826375, 8896573, 9675072, 10369661 and 1 more]; NAGK.
- GFPT1 catalyses a step that precedes the step catalysed by ABAT [PMID 11842094]; GAD1 [PMID 1460020, 1924293, 8088791, 10198162, 10673368, 11842094 and 4 more]; GCLC, GCLM [PMID 1460020, 7826375, 9675072, 10198162, 10515893, 10733484 and 4 more]; GNPNAT1 [PMID 1460020, 10198162, 11842094, 18675810, 21310273]; GOT2, PPAT; GPT2 [PMID 1460020, 10198162, 11842094, 11863375]; GPT [PMID 1460020, 1931970, 9119391, 10198162, 11842094, 11863375 and 1 more].
- GLS2 catalyses a step that precedes the step catalysed by ABAT [PMID 17267261]; ALDH4A1; CPS1 [PMID 3214421, 6249820, 10620514, 11015561]; GLUD1 [PMID 429360, 3214421, 10620514, 11015561, 11903050, 12054821]; GOT2 [PMID 3214421, 4052435, 10620514, 11015561, 26902786, 31422819]; GPT2 [PMID 11863375, 17267261]; GPT [PMID 1931970, 17267261].
- GLUD1 catalyses a step that precedes the step catalysed by ABAT, ALDH4A1, CPS1, GPT, GPT2; GOT2 [PMID 429360, 4052435, 11903050, 12054821, 26902786, 31422819].
- GMPS catalyses a step that precedes the step catalysed by ABAT [PMID 8089153]; GAD1 [PMID 1924293, 7706277, 8088791, 8089153, 10673368, 14691540 and 3 more]; GCLC, GCLM [PMID 7706277, 7826375, 8089153, 9675072, 10515893, 10733484 and 3 more]; GOT2, PPAT; GPT2 [PMID 8089153, 11863375]; GPT [PMID 1931970, 7706277, 8089153, 9119391, 11863375, 23816837].
- GNPNAT1 catalyses a step that precedes the step catalysed by NAGK.
- GOT2 catalyses a step that precedes the step catalysed by ABAT [PMID 754189, 1973834, 3346220, 4052435, 6930651, 7721088 and 9 more]; ALDH4A1 [PMID 454616, 754189, 1973834, 2088925, 3346220, 6930651 and 3 more]; CAD, PPAT; EARS2 [PMID 754189, 9537447, 15779907, 17442055, 20191298, 21527544 and 1 more]; GAD1 [PMID 10673368, 17442055, 21998747]; GCLC, GCLM [PMID 9675072, 16608839, 17442055, 21998747]; GLUD1 [PMID 429360, 4052435, 11903050, 12054821, 26902786, 31422819]; GPT2 [PMID 4052435, 11863375, 17442055, 19360321, 21998747, 26902786 and 1 more]; GPT [PMID 1931970, 17442055, 21998747].
- GPT catalyses a step that precedes the step catalysed by ABAT [PMID 1931970, 7851425, 11238307]; ALDH4A1, GLUD1, PPAT; EARS2 [PMID 1931970]; GAD1 [PMID 1924293, 1931970, 8088791, 10673368, 11863375]; GCLC, GCLM [PMID 1931970, 9675072, 11863375, 16608839]; GOT2 [PMID 1931970, 17442055, 21998747].
- GPT2 catalyses a step that precedes the step catalysed by ABAT [PMID 7851425, 11238307, 11863375]; ALDH4A1, GLUD1, PPAT; EARS2 [PMID 11863375, 15779907, 19360321]; GAD1 [PMID 1924293, 8088791, 10673368, 11863375]; GCLC, GCLM [PMID 9675072, 11863375, 16608839]; GOT2 [PMID 4052435, 11863375, 17442055, 19360321, 21998747, 26902786 and 1 more].
- NADSYN1 catalyses a step that precedes the step catalysed by ABAT [PMID 12547821]; GAD1 [PMID 1924293, 8088791, 10673368, 12547821, 14691540, 16759710 and 1 more]; GCLC, GCLM [PMID 7826375, 9675072, 10515893, 10733484, 12547821, 12663448 and 1 more]; GOT2, PPAT; GPT2 [PMID 11863375, 12547821]; GPT [PMID 1931970, 9119391, 11863375, 12547821].
- PPAT catalyses a step that precedes the step catalysed by ABAT [PMID 8106516]; CAD, GFPT1, GMPS, GOT2, NADSYN1; GAD1 [PMID 762062, 1924293, 4348202, 4726295, 8088791, 8106516 and 7 more]; GCLC, GCLM [PMID 762062, 4348202, 4726295, 7826375, 8106516, 8380692 and 7 more]; GPT2 [PMID 8106516, 8380692, 9108165, 11863375]; GPT [PMID 762062, 1931970, 4348202, 4726295, 8106516, 8380692 and 4 more]; QARS1 [PMID 762062, 4348202, 4726295, 8188258, 8380692, 18388293].
- Each of 1-pyrroline-5-carboxylic acid, NADH is consumed under control of ALDH4A1.
- acetyl-CoA is consumed under control of GNPNAT1.
- water is consumed under control of ALDH4A1, CPS1, GLS2, GLUD1, NADSYN1.
- ATP is consumed under control of CPS1, NADSYN1, QARS1.
- Each of glycine, L-gamma-glutamyl-L-cysteine is consumed under control of GSS.
- 5'-xanthylic acid is consumed under control of GMPS.
- Each of N-acetyl-D-glucosamine 6-phosphate, ADP-D-ribose is consumed under control of NAGK.
- NAD(+) is consumed under control of ALDH4A1, GLUD1.
- alpha-D-glucosamine 6-phosphate is consumed under control of GNPNAT1 [PMID 18675810].
- keto-D-fructose 6-phosphate is consumed under control of GFPT1.
- L-glutamic acid is consumed under control of ABAT, ALDH4A1, GAD1, GCLC, GCLM, GLUD1, GOT2, GPT, GPT2, PPAT.
- Each of ammonia, carbon dioxide is consumed under control of CPS1.
- succinic semialdehyde is consumed under control of ABAT, ALDH5A1.
- Each of glutathione, glutathione disulfide is consumed under control of GSR.
- gamma-aminobutyric acid is consumed under control of ABAT.
- L-alanine is consumed under control of GPT, GPT2 [PMID 11863375].
- Each of L-aspartic acid, oxaloacetic acid is consumed under control of GOT2.
- Each of 5-O-phosphono-alpha-D-ribofuranosyl diphosphate, 5-phospho-beta-D-ribosylamine is consumed under control of PPAT.
- L-cysteine is consumed under control of GCLC, GCLM.
- L-glutamine is consumed under control of CAD, GLS2, GMPS, NADSYN1, QARS1; GFPT1 [PMID 1460020, 10198162, 11842094]; PPAT [PMID 8106516, 8380692, 9108165].
- deamido-NAD(+) is consumed under control of NADSYN1 [PMID 12547821].
- carbonic acid is consumed under control of CAD.
- 2-oxoglutaric acid is consumed under control of ABAT, EARS2, GOT2, GPT, GPT2.
- pyruvic acid is consumed under control of GPT, GPT2.
- 1-pyrroline-5-carboxylic acid is used to produce L-glutamic acid, NADH.
- Each of acetyl-CoA, alpha-D-glucosamine 6-phosphate is used to produce Coenzyme A, N-acetyl-D-glucosamine 6-phosphate.
- water is used to produce 2-oxoglutaric acid, ADP, L-glutamic acid, NAD(+), NADH, ammonia, carbamoyl phosphate, diphosphate(4-), phosphoric acid; adenosine 5'-monophosphate [PMID 8955160, 9676430].
- ATP is used to produce ADP, L-glutamic acid, L-glutamine, NAD(+), adenosine 5'-monophosphate, carbamoyl phosphate, diphosphate(4-), phosphate(3-), phosphoric acid.
- Each of glycine, L-gamma-glutamyl-L-cysteine, glutathione disulfide is used to produce glutathione.
- 5'-xanthylic acid is used to produce L-glutamic acid, adenosine 5'-monophosphate, guanosine 5'-monophosphate.
- Each of N-acetyl-D-glucosamine 6-phosphate, ADP-D-ribose is used to produce ATP, chitin.
- NAD(+) is used to produce 2-oxoglutaric acid, L-glutamic acid, NADH, ammonia.
- keto-D-fructose 6-phosphate is used to produce L-glutamic acid, alpha-D-glucosamine 6-phosphate.
- L-glutamic acid is used to produce 1-pyrroline-5-carboxylic acid, 2-oxoglutaric acid, 5-O-phosphono-alpha-D-ribofuranosyl diphosphate, ADP, ADP-D-ribose, L-alanine, L-aspartic acid, L-gamma-glutamyl-L-cysteine, L-glutamine, NAD(+), NADH, ammonia, gamma-aminobutyric acid, phosphate(3-), water.
- ammonia is used to produce ADP, L-glutamine, carbamoyl phosphate, phosphate(3-), phosphoric acid.
- succinic semialdehyde is used to produce 2-oxoglutaric acid, gamma-aminobutyric acid, succinic acid.
- carbon dioxide is used to produce ADP, carbamoyl phosphate, phosphoric acid.
- glutathione is used to produce glutathione disulfide.
- gamma-aminobutyric acid is used to produce L-glutamic acid, succinic semialdehyde.
- NADH is used to produce 1-pyrroline-5-carboxylic acid, NAD(+), water.
- L-alanine is used to produce L-glutamic acid, pyruvic acid.
- L-aspartic acid is used to produce L-glutamic acid, oxaloacetic acid.
- 5-O-phosphono-alpha-D-ribofuranosyl diphosphate is used to produce 5-phospho-beta-D-ribosylamine, L-glutamic acid.
- L-cysteine is used to produce ADP-D-ribose, L-gamma-glutamyl-L-cysteine.
- L-glutamine is used to produce 5-phospho-beta-D-ribosylamine, L-glutamic acid, NAD(+), alpha-D-glucosamine 6-phosphate, ammonia, carbamoyl phosphate, diphosphate(4-), guanosine 5'-monophosphate; adenosine 5'-monophosphate [PMID 911815, 1874447, 1998498, 2176490, 2564390, 2785919 and 25 more].
- deamido-NAD(+) is used to produce L-glutamic acid, NAD(+), diphosphate(4-); adenosine 5'-monophosphate [PMID 11579996, 11946484].
- carbonic acid is used to produce L-glutamic acid, carbamoyl phosphate.
- oxaloacetic acid is used to produce 2-oxoglutaric acid, L-aspartic acid.
- 2-oxoglutaric acid is used to produce L-glutamic acid, adenosine 5'-monophosphate, oxaloacetic acid, pyruvic acid, succinic semialdehyde.
- pyruvic acid is used to produce 2-oxoglutaric acid, L-alanine.
- 5-phospho-beta-D-ribosylamine is used to produce 5-O-phosphono-alpha-D-ribofuranosyl diphosphate, L-glutamine.
- ABAT controls production of 2-oxoglutaric acid, L-glutamic acid, gamma-aminobutyric acid, succinic semialdehyde.
- ALDH4A1 controls production of 1-pyrroline-5-carboxylic acid, L-glutamic acid, NAD(+), NADH, water.
- ALDH5A1 controls production of succinic acid.
- CAD controls production of L-glutamic acid, carbamoyl phosphate.
- CPS1 controls production of ADP, carbamoyl phosphate, phosphoric acid.
- EARS2 controls production of adenosine 5'-monophosphate.
- GAD1 controls production of gamma-aminobutyric acid [PMID 9634146, 11875278, 12376704, 15368530, 15571623].
- Each of GCLC, GCLM controls production of ADP-D-ribose, L-gamma-glutamyl-L-cysteine.
- GFPT1 controls production of alpha-D-glucosamine 6-phosphate [PMID 1460020, 10198162, 21310273]; L-glutamic acid.
- GLS2 controls production of L-glutamic acid; ammonia [PMID 17267261].
- GLUD1 controls production of 2-oxoglutaric acid, NADH, ammonia.
- GMPS controls production of L-glutamic acid, guanosine 5'-monophosphate; adenosine 5'-monophosphate [PMID 4073493].
- GNPNAT1 controls production of Coenzyme A, N-acetyl-D-glucosamine 6-phosphate.
- GOT2 controls production of 2-oxoglutaric acid, L-aspartic acid, L-glutamic acid, oxaloacetic acid.
- Each of GPT, GPT2 controls production of 2-oxoglutaric acid, L-glutamic acid, pyruvic acid; L-alanine [PMID 11863375].
- GSR controls production of glutathione [PMID 18638483]; glutathione disulfide.
- GSS controls production of glutathione [PMID 18487201].
- NADSYN1 controls production of L-glutamic acid, NAD(+), adenosine 5'-monophosphate, diphosphate(4-).
- NAGK controls production of ATP, chitin.
- PPAT controls production of 5-O-phosphono-alpha-D-ribofuranosyl diphosphate, 5-phospho-beta-D-ribosylamine, L-glutamic acid, L-glutamine.
- QARS1 controls production of adenosine 5'-monophosphate, diphosphate(4-).
- 1-pyrroline-5-carboxylic acid reacts with NAD(+), water.
- acetyl-CoA reacts with alpha-D-glucosamine 6-phosphate.
- water reacts with ATP, L-glutamic acid, L-glutamine, NAD(+), ammonia, deamido-NAD(+); carbon dioxide [PMID 7011879, 7574487, 7672338, 10677517, 10938543, 11101628 and 10 more].
- ATP reacts with L-glutamic acid, L-glutamine, ammonia, carbon dioxide, deamido-NAD(+).
- glycine reacts with L-gamma-glutamyl-L-cysteine.
- Each of 5'-xanthylic acid, keto-D-fructose 6-phosphate, 5-O-phosphono-alpha-D-ribofuranosyl diphosphate reacts with L-glutamine.
- N-acetyl-D-glucosamine 6-phosphate reacts with ADP-D-ribose.
- NAD(+) reacts with L-glutamic acid.
- L-glutamic acid reacts with 5-phospho-beta-D-ribosylamine, L-cysteine, NADH, ammonia, diphosphate(4-), oxaloacetic acid, pyruvic acid, succinic semialdehyde.
- ammonia reacts with carbon dioxide.
- Each of gamma-aminobutyric acid, L-alanine, L-aspartic acid reacts with 2-oxoglutaric acid.
- L-glutamine reacts with carbonic acid, deamido-NAD(+).
- diphosphate(4-) reacts with 5-phospho-beta-D-ribosylamine.
- Found in complexes with one another: GCLC, GCLM [PMID 9675072, 9841880, 14681455, 21657237].

Genes (23): ABAT, ALDH4A1, ALDH5A1, CAD, CPS1, EARS2, GAD1, GCLC, GCLM, GFPT1, GLS2, GLUD1, GMPS, GNPNAT1, GOT2, GPT, GPT2, GSR, GSS, NADSYN1, NAGK, PPAT, QARS1
Small molecules (41): 1-pyrroline-5-carboxylic acid; 2-oxoglutaric acid; 5'-xanthylic acid; 5-O-phosphono-alpha-D-ribofuranosyl diphosphate; 5-phospho-beta-D-ribosylamine; ADP; ADP-D-ribose; ATP; Coenzyme A; L-alanine; L-aspartic acid; L-cysteine; L-gamma-glutamyl-L-cysteine; L-glutamic acid; L-glutamine; N-acetyl-D-glucosamine 6-phosphate; NAD(+); NADH; acetyl-CoA; adenosine 5'-monophosphate; alpha-D-glucosamine 6-phosphate; ammonia; carbamoyl phosphate; carbon dioxide; carbonic acid; chitin; deamido-NAD(+); diphosphate(4-); gamma-aminobutyric acid; glutathione; glutathione disulfide; glycine; guanosine 5'-monophosphate; keto-D-fructose 6-phosphate; oxaloacetic acid; phosphate(3-); phosphoric acid; pyruvic acid; succinic acid; succinic semialdehyde; water

Pathway: Glutamate Metabolism